S-adenosyl-L-methionine biosynthesis in Gluconacetobacter diazotrophicus (strain ATCC 49037 / DSM 5601 / CCUG 37298 / CIP 103539 / LMG 7603 / PAl5)

Class: Amino-acid biosynthesis

Sub-pathway: S-adenosyl-L-methionine from L-methionine
Step 1 of 1: S-adenosylmethionine synthase, gene metK (GDI1259), UniProt A9HE98, EC 2.5.1.6
  L-methionine + ATP + H2O = S-adenosyl-L-methionine + phosphate + diphosphate [RHEA:21080]
  Cofactors: Mg(2+), K(+)
  Location: Cytoplasm
  Evidence for the pathway: by sequence model
